Huperzine A and Its Neuroprotective Molecular Signaling in Alzheimer’s Disease
Huperzine A and Its Neuroprotective Molecular Signaling in Alzheimer’s Disease. María Jesús Friedli, et al. Molecules. 2021 Nov;26(21):6531. PMC8587556, F4

HupA affects Wnt signaling. HupA affects both canonical and noncanonical Wnt signaling. Regarding the canonical signaling, HupA modulates the Wnt/β-catenin pathway by downregulating GSK-3β activity. HupA increases the phosphorylation levels of GSK-3α/β, which stabilizes β-catenin and upregulates expression of its target genes, related to synaptic plasticity and neuronal survival, while preventing tau hyperphosphorylation and Aβ neurotoxicity. HupA also interacts with the noncanonical pathway via PKC/MAPK signaling. PKC activation also inhibits GSK-3β activity and plays a role in upregulating the expression of the α-secretase, preventing Aβ accumulation and neuronal apoptosis (Wnt: wingless-related integration site; GSK3: glycogen synthase kinase 3; PKC: protein kinase C; MAPK: mitogen-activated protein kinase).

Possible Homo sapiens genes, matched automatically to the figure's text: CTNNB1, LRP6, LRP5, APC, GSK3B, ROR2, ROR1, RYK, 107966124
Possible Mus musculus genes, matched automatically to the figure's text: Ctnnb1, Lrp6, Lrp5, Apc, Gsk3b, Ror2, Ror1, Ryk, 107966128
